MNXR157872: Gly-Leu aminopeptidase

Reaction: Gly-Leu (MNXM1093060) + H2O (WATER) = L-leucine (MNXM1106761) + glycine (MNXM29)
Not balanced or not checked.
Compounds:
- Gly-Leu (MNXM1093060; biggM:gly_leu)
- H2O (WATER; mnx:WATER), H2O, charge 0, SMILES [H]O[H]
- L-leucine (MNXM1106761; chebi:57427), C6H13NO2, charge 0, SMILES CC(C)C[C@H]([NH3+])C(=O)[O-]
- glycine (MNXM29; chebi:57305), C2H5NO2, charge 0, SMILES [NH3+]CC(=O)[O-]

The same reaction in each source database:
- BiGG GLYLEUAP (Gly-Leu aminopeptidase): Glycine + L-Leucine = H2O H2O + Gly-Leu
